# NLRP1
Organism: Homo sapiens
Identifier: Q9C000
Protein name: NACHT, LRR and PYD domains-containing protein 1

Regulation collected from pathway and interaction resources:
1. CASP1 (Caspase-1) inhibits NLRP1 [HINT, HPRD, InnateDB, IntAct, Macrophage; PMID 17418785, 18511561, 15107016, 21252346, 11051551, 11432859, 11536016, 12191486, 15383541]
2. CARD17P (Putative caspase recruitment domain-containing protein 17P) inhibits NLRP1 [Macrophage; PMID 11051551, 11432859, 11536016, 15383541]
3. CARD18 (Caspase recruitment domain-containing protein 18) inhibits NLRP1 [Macrophage; PMID 11051551, 11432859, 11536016, 15383541]
4. COP1 (E3 ubiquitin-protein ligase COP1) inhibits NLRP1 [Macrophage; PMID 11051551, 11432859, 11536016, 15383541]
5. BCL2 (Apoptosis regulator Bcl-2) inhibits NLRP1 [DIP, HINT, HPRD, IntAct, KEGG; PMID 19223583, 17418785]
6. BCL2L1 (Bcl-2-like protein 1) inhibits NLRP1 [DIP, HINT, HPRD, IntAct, KEGG, SPIKE; PMID 19223583, 17418785]
7. NOD2 (Nucleotide-binding oligomerization domain-containing protein 2) activates NLRP1 [InnateDB, KEGG; PMID 18511561, 19337385]
8. AR (Androgen receptor) regulates transcription of NLRP1 [HTRIdb; PMID 20610535]
9. CREB1 (Cyclic AMP-responsive element-binding protein 1) induces transcription of NLRP1 [ExTRI, NTNU.Curated; PMID 15285719]
10. Binding partners, no direction known: CARD6 [DeathDomain, InnateDB; PMID 12775719]; NLRC4 [DeathDomain, InnateDB; PMID 11472070, 15107016]; NLRP1 [HINT, HPRD, InnateDB; PMID 33420028, 33420033, 33731932, 11076957, 21252346]; PYCARD [DeathDomain, HPRD, InnateDB, KEGG, Macrophage, SPIKE, Wang; PMID 17418785, 19066616, 19401709, 21252346, 12191486, 17349957, 17382568, 11250163]

Intercellular roles and location: intracellular, receptor, transmembrane